Pathway figure: Microbial Technologies Employed for Biodegradation of Neonicotinoids in the Agroecosystem
Paper: Microbial Technologies Employed for Biodegradation of Neonicotinoids in the Agroecosystem. Sajjad Ahmad, et al. Front Microbiol. 2021;12:759439. PMC8675359, F2

Caption: Microbial metabolic pathway of clothianidin and their intermediate products.
